COX7C (Homo sapiens): relations recorded in Recon X
These relations were computed from reaction records, so a cited paper may support only one of the underlying steps.

COX7C catalyses a step that follows the step catalysed by ALDH1B1 [PMID 10453733, 10869362, 11047755, 12241082]; ALDH2 [PMID 10453733, 10869362, 11047755, 12241082]; ALDH3A2 [PMID 10453733, 10869362, 11047755, 12241082]; ALDH7A1 [PMID 10453733, 10869362, 11047755, 12241082]; ALDH9A1 [PMID 10453733, 10869362, 11047755, 12241082]; CYB5D1 [PMID 10869362, 12241082, 18831974]; SUOX [PMID 10869362, 12241082, 14729666]; VNN1 [PMID 10453733, 10869362, 11047755, 12241082]; VNN2 [PMID 10453733, 10869362, 11047755, 12241082]; VNN3P [PMID 10453733, 10869362, 11047755, 12241082].
COX7C catalyses a step that precedes the step catalysed by ALDH1B1 [PMID 10453733, 10869362, 11047755, 12241082]; ALDH2 [PMID 10453733, 10869362, 11047755, 12241082]; ALDH3A2 [PMID 10453733, 10869362, 11047755, 12241082]; ALDH7A1 [PMID 10453733, 10869362, 11047755, 12241082]; ALDH9A1 [PMID 10453733, 10869362, 11047755, 12241082]; CYB5D1 [PMID 10869362, 12241082, 18831974]; SOD2 [PMID 9376114, 10869362, 12241082, 12649272]; SUOX [PMID 10869362, 12241082, 14729666]; VNN1 [PMID 10453733, 10869362, 11047755, 12241082]; VNN2 [PMID 10453733, 10869362, 11047755, 12241082]; VNN3P [PMID 10453733, 10869362, 11047755, 12241082].
COX7C controls consumption of ferrocytochrome c [PMID 10869362, 12241082].
COX7C controls production of ferricytochrome c [PMID 10869362, 12241082]; superoxide [PMID 10869362, 12241082].
COX7C is in a complex with COX4I1 [PMID 14681455, 30030361, 30030519]; COX4I2; COX5A [PMID 14681455, 30030361, 30030519]; COX5B [PMID 14681455, 30030361, 30030519]; COX6A1 [PMID 14681455, 30030361, 30030519]; COX6A2; COX6B1 [PMID 14681455, 30030361, 30030519]; COX6B2; COX6C [PMID 14681455, 30030361, 30030519]; COX7A1; COX7A2 [PMID 14681455, 30030361, 30030519]; COX7A2L; COX7B [PMID 14681455, 30030361, 30030519]; COX7B2; COX8A [PMID 14681455, 30030361, 30030519]; COX8C.